EC 1.10.3.12: menaquinol oxidase (H+-transporting) (BRENDA)
Reaction: 2 menaquinol +
Synonyms: Cyd oxidase, cyt aa3-600, cytochrome aa3, cytochrome aa3-600, cytochrome aa3-600 menaquinol oxidase, cytochrome aa3-600 oxidase, cytochrome aa3-type menaquinol oxidase, cytochrome bd oxidase, cytochrome bd terminal oxidase, cytochrome bd-type respiratory oxidase, menaquinol oxidase, menaquinol oxidase (aa3-600), menaquinol:O2 oxidoreductase, Qox, QOx.aa3, QoxAB